XTP/dITP diphosphatase
Rhea reaction RHEA:29399 (part 2 of 2)

Enzyme classification: EC 3.6.1.66, XTP/dITP diphosphatase; EC 3.6.1.8, ATP diphosphatase; EC 3.6.1.9, nucleotide diphosphatase
Equation: ITP + H2O = IMP + diphosphate + H(+)
Participants:
- ITP [ITP(4−)]: CHEBI:61402; formula C10H11N4O14P3, charge -4; SMILES O=c1[nH]cnc2c1ncn2[C@@H]1O[C@H](COP(=O)([O-])OP(=O)([O-])OP(=O)([O-])[O-])[C@@H](O)[C@H]1O
- H2O [water]: CHEBI:15377; formula H2O, charge 0; SMILES O
- IMP [IMP(2−)]: CHEBI:58053; formula C10H11N4O8P, charge -2; SMILES O=c1[nH]cnc2c1ncn2[C@@H]1O[C@H](COP(=O)([O-])[O-])[C@@H](O)[C@H]1O
- diphosphate [diphosphate(3−)]: CHEBI:33019; formula HO7P2, charge -3; SMILES O=P([O-])([O-])OP(=O)([O-])O
- H(+) [hydron]: CHEBI:15378; formula H, charge 1; SMILES [H+]
Reaction SMILES (left to right): O=C1NC=NC2=C1N=CN2[C@@H]1O[C@H](COP(=O)([O-])OP(=O)([O-])OP(=O)([O-])[O-])[C@@H](O)[C@H]1O.[H]O[H]>>O=C1NC=NC2=C1N=CN2[C@@H]1O[C@H](COP(=O)([O-])[O-])[C@@H](O)[C@H]1O.O=P([O-])([O-])OP(=O)([O-])O.[H+]
Status: approved, chemically balanced.
Gene Ontology function: GO:0036220 ITP diphosphatase activity
Cross-references: Reactome R-HSA-2509827.7; EcoCyc RXN0-6382; MetaCyc RXN0-6382; KEGG R00720
Specific form of: a ribonucleoside 5'-triphosphate + H2O = a ribonucleoside 5'-phosphate + diphosphate + H(+) (RHEA:23996)

- Leifsonia xyli subsp. xyli (strain CTCB07): Lxx13570, dITP/XTP pyrophosphatase (Q6AEL0; by sequence model)
- Leishmania major: LMJF_36_4630, Inosine triphosphate pyrophosphatase (Q4Q0V1; physiological direction left-to-right; by sequence model)
- Leptospira biflexa serovar Patoc (strain Patoc 1 / Ames): LBF_2585, dITP/XTP pyrophosphatase (B0SE38; by sequence model)
- Leptospira interrogans serogroup Icterohaemorrhagiae serovar Lai (strain 56601): LA_3666, dITP/XTP pyrophosphatase (Q8F031; by sequence model)
- Leptospira interrogans serogroup Icterohaemorrhagiae serovar copenhageni (strain Fiocruz L1-130): LIC_10549, dITP/XTP pyrophosphatase (Q72UV8; by sequence model)
- Leptothrix cholodnii (strain ATCC 51168 / LMG 8142 / SP-6) (Leptothrix discophora (strain SP-6)): Lcho_0704, dITP/XTP pyrophosphatase (B1Y0J8; by sequence model)
- Leuconostoc mesenteroides subsp. mesenteroides (strain ATCC 8293 / DSM 20343 / BCRC 11652 / CCM 1803 / JCM 6124 / NCDO 523 / NBRC 100496 / NCIMB 8023 / NCTC 12954 / NRRL B-1118 / 37Y): LEUM_0610, dITP/XTP pyrophosphatase (Q03YJ8; by sequence model)
- Listeria innocua serovar 6a (strain ATCC BAA-680 / CLIP 11262): lin1202, dITP/XTP pyrophosphatase (Q92CH0; by sequence model)
- Listeria monocytogenes serotype 4b (strain F2365): LMOf2365_1248, dITP/XTP pyrophosphatase (Q720J0; by sequence model)
- Listeria monocytogenes serovar 1/2a (strain ATCC BAA-679 / EGD-e): lmo1239, dITP/XTP pyrophosphatase (Q8Y7N5; by sequence model)
- Malacoplasma penetrans (strain HF-2) (Mycoplasma penetrans): MYPE5240, dITP/XTP pyrophosphatase (Q8EVN6; by sequence model)
- Mannheimia succiniciproducens (strain KCTC 0769BP / MBEL55E): MS1747, dITP/XTP pyrophosphatase (Q65RQ6; by sequence model)
- Mesorhizobium japonicum (strain LMG 29417 / CECT 9101 / MAFF 303099) (Mesorhizobium loti (strain MAFF 303099)): mlr4626, dITP/XTP pyrophosphatase (Q98DN4; by sequence model)
- Methanopyrus kandleri (strain AV19 / DSM 6324 / JCM 9639 / NBRC 100938): MK1594, dITP/XTP pyrophosphatase (Q8TV07; by sequence model)
- Methanosarcina acetivorans (strain ATCC 35395 / DSM 2834 / JCM 12185 / C2A): MA_3706, dITP/XTP pyrophosphatase (Q8TJS1; by sequence model)
- Methanosarcina mazei (strain ATCC BAA-159 / DSM 3647 / Goe1 / Go1 / JCM 11833 / OCM 88) (Methanosarcina frisia): MM_0603, dITP/XTP pyrophosphatase (Q8PZ91; by sequence model)
- Methanothermobacter marburgensis (strain ATCC BAA-927 / DSM 2133 / JCM 14651 / NBRC 100331 / OCM 82 / Marburg) (Methanobacterium thermoautotrophicum): MTBMA_c00120, dITP/XTP pyrophosphatase (D9PYS9; by sequence model)
- Methylacidiphilum infernorum (isolate V4) (Methylokorus infernorum (strain V4)): Minf_1117, dITP/XTP pyrophosphatase (B3DV19; by sequence model)
- Methylibium petroleiphilum (strain ATCC BAA-1232 / LMG 22953 / PM1): Mpe_A2704, dITP/XTP pyrophosphatase (A2SJB9; by sequence model)
- Methylococcus capsulatus (strain ATCC 33009 / NCIMB 11132 / Bath): MCA3023, dITP/XTP pyrophosphatase (Q602P0; by sequence model)
- Micromonas commoda (Picoplanktonic green alga): MICPUN_61716, Inosine triphosphate pyrophosphatase (C1FI13; physiological direction left-to-right; by sequence model)
- Monosiga brevicollis (Choanoflagellate): 13033, Inosine triphosphate pyrophosphatase (A9VE54; physiological direction left-to-right; by sequence model)
- Mycobacterium bovis (strain ATCC BAA-935 / AF2122/97): BQ2027_MB1376, dITP/XTP pyrophosphatase (P64308; by sequence model)
- Mycobacterium leprae (strain TN): ML1175, dITP/XTP pyrophosphatase (P52063; by sequence model)
- Mycobacterium tuberculosis (strain ATCC 25618 / H37Rv): Rv1341, dITP/XTP pyrophosphatase (P9WMR7; by sequence model)
- Mycobacterium tuberculosis (strain CDC 1551 / Oshkosh): MT1382, dITP/XTP pyrophosphatase (P9WMR6; by sequence model)
- Mycobacteroides abscessus (strain ATCC 19977 / DSM 44196 / CCUG 20993 / CIP 104536 / JCM 13569 / NCTC 13031 / TMC 1543 / L948) (Mycobacterium abscessus): MAB_1485, dITP/XTP pyrophosphatase (B1MLZ4; by sequence model)
- Mycolicibacterium paratuberculosis (strain ATCC BAA-968 / K-10) (Mycobacterium paratuberculosis): MAP_2420c, dITP/XTP pyrophosphatase (Q73X89; by sequence model)
- Mycoplasma mycoides subsp. mycoides SC (strain CCUG 32753 / NCTC 10114 / PG1): MSC_0616, dITP/XTP pyrophosphatase (Q6MT00; by sequence model)
- Mycosarcoma maydis (Corn smut fungus) (Ustilago maydis): UMAG_02007, Inosine triphosphate pyrophosphatase (Q4PD06; physiological direction left-to-right; by sequence model)
- Natranaerobius thermophilus (strain ATCC BAA-1301 / DSM 18059 / JW/NM-WN-LF): Nther_1950, dITP/XTP pyrophosphatase (B2A6I7; by sequence model)
- Nautilia profundicola (strain ATCC BAA-1463 / DSM 18972 / AmH): NAMH_1434, dITP/XTP pyrophosphatase (B9L638; by sequence model)
- Neisseria meningitidis serogroup A / serotype 4A (strain DSM 15465 / Z2491): NMA0849, dITP/XTP pyrophosphatase (Q9JVG5; by sequence model)
- Neisseria meningitidis serogroup B (strain ATCC BAA-335 / MC58): NMB0639, dITP/XTP pyrophosphatase (Q9K0G6; by sequence model)
- Nematostella vectensis (Starlet sea anemone): v1g163483, Inosine triphosphate pyrophosphatase (A7RWC9; physiological direction left-to-right; by sequence model)
- Neurospora crassa (strain ATCC 24698 / 74-OR23-1A / CBS 708.71 / DSM 1257 / FGSC 987): B20D17.150, Inosine triphosphate pyrophosphatase (Q1K4R6; physiological direction left-to-right; by sequence model)
- Nitratidesulfovibrio vulgaris (strain ATCC 29579 / DSM 644 / CCUG 34227 / NCIMB 8303 / VKM B-1760 / Hildenborough) (Desulfovibrio vulgaris): DVU_3154, dITP/XTP pyrophosphatase (Q726F4; by sequence model)
- Nitratiruptor sp. (strain SB155-2): NIS_1630, dITP/XTP pyrophosphatase (A6Q5H7; by sequence model)
- Nitrosomonas europaea (strain ATCC 19718 / CIP 103999 / KCTC 2705 / NBRC 14298): NE0277, dITP/XTP pyrophosphatase (Q82XJ3; by sequence model)
- Nocardia farcinica (strain IFM 10152): NFA_10960, dITP/XTP pyrophosphatase (Q5Z0V0; by sequence model)
- Nostoc sp. (strain PCC 7120 / SAG 25.82 / UTEX 2576): all5088, dITP/XTP pyrophosphatase (Q8YM52; by sequence model)
- Oceanobacillus iheyensis (strain DSM 14371 / CIP 107618 / JCM 11309 / KCTC 3954 / HTE831): OB2105, dITP/XTP pyrophosphatase (Q8EPJ6; by sequence model)
- Opitutus terrae (strain DSM 11246 / JCM 15787 / PB90-1): Oter_3653, dITP/XTP pyrophosphatase (B1ZXD5; by sequence model)
- Oryza sativa subsp. indica (Rice): OsI_33887, Inosine triphosphate pyrophosphatase (B8BH95; physiological direction left-to-right; by sequence model)
- Oryza sativa subsp. japonica (Rice): Os10g0457500, Inosine triphosphate pyrophosphatase (Q7XDP2; physiological direction left-to-right; by sequence model)
- Parabacteroides distasonis (strain ATCC 8503 / DSM 20701 / CIP 104284 / JCM 5825 / NCTC 11152): BDI_3010, dITP/XTP pyrophosphatase (A6LGA4; by sequence model)
- Paracidovorax citrulli (strain AAC00-1) (Acidovorax citrulli): Aave_3578, dITP/XTP pyrophosphatase (A1TT41; by sequence model)
- Parastagonospora nodorum (strain SN15 / ATCC MYA-4574 / FGSC 10173) (Glume blotch fungus) (Phaeosphaeria nodorum): SNOG_09421, Inosine triphosphate pyrophosphatase (Q0UFP3; physiological direction left-to-right; by sequence model)
- Parasynechococcus marenigrum (strain WH8102): SYNW0234, dITP/XTP pyrophosphatase (Q7U9M0; by sequence model)
- Pasteurella multocida (strain Pm70): PM1666, dITP/XTP pyrophosphatase (Q9CKF5; by sequence model)
- Pectobacterium atrosepticum (strain SCRI 1043 / ATCC BAA-672) (Erwinia carotovora subsp. atroseptica): ECA3631, dITP/XTP pyrophosphatase (Q6D117; by sequence model)
- Pediculus humanus subsp. corporis (Body louse): Phum_PHUM462900, Inosine triphosphate pyrophosphatase (E0VVF6; physiological direction left-to-right; by sequence model)
- Photobacterium profundum (strain SS9): PBPRA3148, dITP/XTP pyrophosphatase (Q6LML4; by sequence model)
- Photorhabdus laumondii subsp. laumondii (strain DSM 15139 / CIP 105565 / TT01) (Photorhabdus luminescens subsp. laumondii): plu1177, dITP/XTP pyrophosphatase (Q7N7H2; by sequence model)
- Phytophthora infestans (strain T30-4) (Potato late blight agent): PITG_03601, Inosine triphosphate pyrophosphatase (D0MY11; physiological direction left-to-right; by sequence model)
- Picrophilus torridus (strain ATCC 700027 / DSM 9790 / JCM 10055 / NBRC 100828 / KAW 2/3): PTO0588, dITP/XTP pyrophosphatase (Q6L1H9; by sequence model)
- Plasmodium falciparum (isolate 3D7): MAL7P1.110, Inosine triphosphate pyrophosphatase (Q8IBP3; physiological direction left-to-right; by sequence model)
- Podospora anserina (strain S / ATCC MYA-4624 / DSM 980 / FGSC 10383) (Pleurage anserina): Pa_2_5430, Inosine triphosphate pyrophosphatase (B2B5Q3; physiological direction left-to-right; by sequence model)
- Polaromonas naphthalenivorans (strain CJ2): Pnap_0815, dITP/XTP pyrophosphatase (A1VKF6; by sequence model)
- Porphyromonas gingivalis (strain ATCC BAA-308 / W83): PG_1603, dITP/XTP pyrophosphatase (Q7MUC6; by sequence model)
- Prochlorococcus marinus (strain MIT 9313): PMT_1872, dITP/XTP pyrophosphatase (Q7V4S3; by sequence model)
- Prochlorococcus marinus (strain NATL1A): NATL1_03591, dITP/XTP pyrophosphatase (A2C0B3; by sequence model)
- Prochlorococcus marinus (strain NATL2A): PMN2A_1645, dITP/XTP pyrophosphatase (Q46H95; by sequence model)
- Prochlorococcus marinus (strain SARG / CCMP1375 / SS120): Pro_0311, dITP/XTP pyrophosphatase (Q7VDQ7; by sequence model)
- Prochlorococcus marinus subsp. pastoris (strain CCMP1986 / NIES-2087 / MED4): PMM0279, dITP/XTP pyrophosphatase (Q7V316; by sequence model)
- Protochlamydia amoebophila (strain UWE25): pc0085, dITP/XTP pyrophosphatase (Q6MF40; by sequence model)
- Pseudomonas aeruginosa (strain ATCC 15692 / DSM 22644 / CIP 104116 / JCM 14847 / LMG 12228 / 1C / PRS 101 / PAO1): PA0387, dITP/XTP pyrophosphatase (Q9I6A8; by sequence model)
- Pseudomonas putida (strain ATCC 47054 / DSM 6125 / CFBP 8728 / NCIMB 11950 / KT2440): PP_5100, dITP/XTP pyrophosphatase (Q88CT0; by sequence model)
- Pseudomonas syringae pv. tomato (strain ATCC BAA-871 / DC3000): PSPTO_5051, dITP/XTP pyrophosphatase (Q87V88; by sequence model)
- Puccinia graminis f. sp. tritici (strain CRL 75-36-700-3 / race SCCL) (Black stem rust fungus): PGTG_06893, Inosine triphosphate pyrophosphatase (E3KAB5; physiological direction left-to-right; by sequence model)
- Pyricularia oryzae (strain 70-15 / ATCC MYA-4617 / FGSC 8958) (Rice blast fungus) (Magnaporthe oryzae): MGG_06911, Inosine triphosphate pyrophosphatase (A4R1J6; physiological direction left-to-right; by sequence model)
- Pyrobaculum aerophilum (strain ATCC 51768 / DSM 7523 / JCM 9630 / CIP 104966 / NBRC 100827 / IM2): PAE2365, dITP/XTP pyrophosphatase (Q8ZVB5; by sequence model)
- Pyrococcus furiosus (strain ATCC 43587 / DSM 3638 / JCM 8422 / Vc1): PF0249, dITP/XTP pyrophosphatase (Q8U446; by sequence model)
- Pyrococcus horikoshii (strain ATCC 700860 / DSM 12428 / JCM 9974 / NBRC 100139 / OT-3): PH1917, dITP/XTP pyrophosphatase (O59580; by sequence model)
- Ralstonia nicotianae (strain ATCC BAA-1114 / GMI1000) (Ralstonia solanacearum): RSc2160, dITP/XTP pyrophosphatase (Q8XXF4; by sequence model)
- Rattus norvegicus (Rat): Itpa, Inosine triphosphate pyrophosphatase (D3ZW55; physiological direction left-to-right; by sequence model)
- Rhizobium meliloti (strain 1021) (Ensifer meliloti) (Sinorhizobium meliloti): R00374, dITP/XTP pyrophosphatase (Q92SK4; by sequence model)
- Rhodopirellula baltica (strain DSM 10527 / NCIMB 13988 / SH1): RB5134, dITP/XTP pyrophosphatase (Q7UGM3; by sequence model)
- Rhodopseudomonas palustris (strain ATCC BAA-98 / CGA009): RPA0328, dITP/XTP pyrophosphatase (Q6NCY9; by sequence model)
- Rhodospirillum centenum (strain ATCC 51521 / SW): RC1_2961, dITP/XTP pyrophosphatase (B6IVK5; by sequence model)
- Rhodospirillum rubrum (strain ATCC 11170 / ATH 1.1.1 / DSM 467 / LMG 4362 / NCIMB 8255 / S1): Rru_A3640, dITP/XTP pyrophosphatase (Q2RN61; by sequence model)
- Ruegeria pomeroyi (strain ATCC 700808 / DSM 15171 / DSS-3) (Silicibacter pomeroyi): SPO0007, dITP/XTP pyrophosphatase (Q5LWF7; by sequence model)
- Saccharolobus solfataricus (strain ATCC 35092 / DSM 1617 / JCM 11322 / P2) (Sulfolobus solfataricus): SSO0432, dITP/XTP pyrophosphatase (Q97ZZ0; by sequence model)
- Saccharomyces cerevisiae (strain ATCC 204508 / S288c) (Baker's yeast): HAM1, Inosine triphosphate pyrophosphatase (P47119; physiological direction left-to-right; by sequence model)
- Salmonella paratyphi A (strain ATCC 9150 / SARB42): rdgB, dITP/XTP pyrophosphatase (Q5PMK9; by sequence model)
- Salmonella typhi: rdgB, dITP/XTP pyrophosphatase (Q8Z3U6; by sequence model)
- Salmonella typhimurium (strain LT2 / SGSC1412 / ATCC 700720): rdgB, dITP/XTP pyrophosphatase (Q8ZM45; by sequence model)
- Scheffersomyces stipitis (strain ATCC 58785 / CBS 6054 / NBRC 10063 / NRRL Y-11545) (Yeast) (Pichia stipitis): HAM1, Inosine triphosphate pyrophosphatase (A3LVK6; physiological direction left-to-right; by sequence model)
- Schizosaccharomyces pombe (strain 972 / ATCC 24843) (Fission yeast): SPCC830.10, Inosine triphosphate pyrophosphatase (Q9UU89; physiological direction left-to-right; by sequence model)
- Shewanella oneidensis (strain ATCC 700550 / JCM 31522 / CIP 106686 / LMG 19005 / NCIMB 14063 / MR-1): SO_3358, dITP/XTP pyrophosphatase (Q8EBY7; by sequence model)
- Shigella flexneri: rdgB, dITP/XTP pyrophosphatase (Q83JS0; by sequence model)
- Shouchella clausii (strain KSM-K16) (Alkalihalobacillus clausii): ABC2651, dITP/XTP pyrophosphatase (Q5WEM4; by sequence model)
- Sorghum bicolor (Sorghum) (Sorghum vulgare): Sb01g020160, Inosine triphosphate pyrophosphatase (C5WZH0; physiological direction left-to-right; by sequence model)
- Staphylococcus aureus (strain COL): SACOL1162, dITP/XTP pyrophosphatase (Q5HGT2; by sequence model)
- Staphylococcus aureus (strain MRSA252): SAR1124, dITP/XTP pyrophosphatase (Q6GHT4; by sequence model)
- Staphylococcus aureus (strain MSSA476): SAS1085, dITP/XTP pyrophosphatase (Q6GA63; by sequence model)
- Staphylococcus aureus (strain MW2): MW1034, dITP/XTP pyrophosphatase (P58995; by sequence model)
- Staphylococcus aureus (strain Mu50 / ATCC 700699): SAV1152, dITP/XTP pyrophosphatase (P64309; by sequence model)
- Staphylococcus aureus (strain N315): SA0998, dITP/XTP pyrophosphatase (P99094; by sequence model)
- Staphylococcus epidermidis (strain ATCC 12228 / FDA PCI 1200): SE_0844, dITP/XTP pyrophosphatase (Q8CSY5; by sequence model)
- Staphylococcus epidermidis (strain ATCC 35984 / DSM 28319 / BCRC 17069 / CCUG 31568 / BM 3577 / RP62A): SERP0734, dITP/XTP pyrophosphatase (Q5HQ23; by sequence model)
- Streptococcus agalactiae serotype III (strain NEM316): gbs1648, dITP/XTP pyrophosphatase (Q8E3V8; by sequence model)
- Streptococcus agalactiae serotype V (strain ATCC BAA-611 / 2603 V/R): SAG1599, dITP/XTP pyrophosphatase (Q8DY93; by sequence model)
- Streptococcus mutans serotype c (strain ATCC 700610 / UA159): SMU_1717c, dITP/XTP pyrophosphatase (Q8DSQ6; by sequence model)
- Streptococcus pneumoniae (strain ATCC BAA-255 / R6): spr1695, dITP/XTP pyrophosphatase (P64311; by sequence model)
- Streptococcus pneumoniae serotype 4 (strain ATCC BAA-334 / TIGR4): SP_1880, dITP/XTP pyrophosphatase (P64310; by sequence model)
- Streptococcus pyogenes serotype M1: SPy_0362, dITP/XTP pyrophosphatase (Q9A1B6; by sequence model)
- Streptococcus pyogenes serotype M18 (strain MGAS8232): spyM18_0412, dITP/XTP pyrophosphatase (Q8P2D2; by sequence model)
- Streptococcus pyogenes serotype M3 (strain ATCC BAA-595 / MGAS315): SpyM3_0263, dITP/XTP pyrophosphatase (P0DB58; by sequence model)
- Streptococcus pyogenes serotype M3 (strain SSI-1): SPs1596, dITP/XTP pyrophosphatase (P0DB59; by sequence model)
- Streptococcus pyogenes serotype M6 (strain ATCC BAA-946 / MGAS10394): M6_Spy0330, dITP/XTP pyrophosphatase (Q5XDP8; by sequence model)
- Streptococcus thermophilus (strain ATCC BAA-250 / LMG 18311): stu0256, dITP/XTP pyrophosphatase (Q5M626; by sequence model)
- Streptococcus thermophilus (strain CNRZ 1066): str0256, dITP/XTP pyrophosphatase (Q5M1I4; by sequence model)
- Streptomyces avermitilis (strain ATCC 31267 / DSM 46492 / JCM 5070 / NBRC 14893 / NCIMB 12804 / NRRL 8165 / MA-4680): SAV_5172, dITP/XTP pyrophosphatase (Q82D15; by sequence model)
- Streptomyces coelicolor (strain ATCC BAA-471 / A3(2) / M145): SCO2902, dITP/XTP pyrophosphatase (Q9S2H9; by sequence model)
- Sulfurihydrogenibium sp. (strain YO3AOP1): SYO3AOP1_0682, dITP/XTP pyrophosphatase (B2V8P5; by sequence model)
- Sulfurimonas denitrificans (strain ATCC 33889 / DSM 1251) (Thiomicrospira denitrificans (strain ATCC 33889 / DSM 1251)): Suden_0071, dITP/XTP pyrophosphatase (Q30UH9; by sequence model)
- Sulfurovum sp. (strain NBC37-1): SUN_0168, dITP/XTP pyrophosphatase (A6Q6L9; by sequence model)
- Symbiobacterium thermophilum (strain DSM 24528 / JCM 14929 / IAM 14863 / T): STH344, dITP/XTP pyrophosphatase (Q67SL4; by sequence model)
- Synechococcus sp. (strain CC9311): sync_0272, dITP/XTP pyrophosphatase (Q0IDG4; by sequence model)
- Synechocystis sp. (strain ATCC 27184 / PCC 6803 / Kazusa): slr0402, dITP/XTP pyrophosphatase (P74432; by sequence model)
- Syntrophobacter fumaroxidans (strain DSM 10017 / MPOB): Sfum_0691, dITP/XTP pyrophosphatase (A0LG38; by sequence model)
- Syntrophotalea carbinolica (strain DSM 2380 / NBRC 103641 / GraBd1) (Pelobacter carbinolicus): Pcar_2029, dITP/XTP pyrophosphatase (Q3A2Y7; by sequence model)
- Thermoanaerobacter pseudethanolicus (strain ATCC 33223 / 39E) (Clostridium thermohydrosulfuricum): Teth39_1682, dITP/XTP pyrophosphatase (B0KBM4; by sequence model)
- Thermoanaerobacter sp. (strain X514): Teth514_0552, dITP/XTP pyrophosphatase (B0K3T5; by sequence model)
- Thermococcus kodakarensis (strain ATCC BAA-918 / JCM 12380 / KOD1) (Pyrococcus kodakaraensis (strain KOD1)): TK2111, dITP/XTP pyrophosphatase (Q5JEX8; by sequence model)
- Thermodesulfovibrio yellowstonii (strain ATCC 51303 / DSM 11347 / YP87): THEYE_A1837, dITP/XTP pyrophosphatase (B5YHP2; by sequence model)
- Thermoplasma acidophilum (strain ATCC 25905 / DSM 1728 / JCM 9062 / NBRC 15155 / AMRC-C165): Ta0325, dITP/XTP pyrophosphatase (Q9HLA4; by sequence model)
- Thermosynechococcus vestitus (strain NIES-2133 / IAM M-273 / BP-1): tll1797, dITP/XTP pyrophosphatase (Q8DHZ6; by sequence model)
- Thermotoga maritima (strain ATCC 43589 / DSM 3109 / JCM 10099 / NBRC 100826 / MSB8): TM_0159, dITP/XTP pyrophosphatase (Q9WY06; by sequence model)
- Thermotoga petrophila (strain ATCC BAA-488 / DSM 13995 / JCM 10881 / RKU-1): Tpet_0766, dITP/XTP pyrophosphatase (A5IKR2; by sequence model)
- Thermus thermophilus (strain ATCC 27634 / DSM 579 / HB8): TTHA1654, dITP/XTP pyrophosphatase (Q5SHS6; by sequence model)
- Thermus thermophilus (strain ATCC BAA-163 / DSM 7039 / HB27): TT_C1290, dITP/XTP pyrophosphatase (Q72I42; by sequence model)
- Thioalkalivibrio sulfidiphilus (strain HL-EbGR7): Tgr7_2961, dITP/XTP pyrophosphatase (B8GPB3; by sequence model)
- Treponema denticola (strain ATCC 35405 / DSM 14222 / CIP 103919 / JCM 8153 / KCTC 15104): TDE_2271, dITP/XTP pyrophosphatase (Q73KE7; by sequence model)
- Treponema pallidum (strain DSM 117211 / Nichols): TP_0438, dITP/XTP pyrophosphatase (O83452; by sequence model)
- Treponema pallidum subsp. pallidum (strain SS14): TPASS_0438, dITP/XTP pyrophosphatase (B2S334; by sequence model)
- Tropheryma whipplei (strain TW08/27) (Whipple's bacillus): TW639, dITP/XTP pyrophosphatase (Q83HF7; by sequence model)
- Tropheryma whipplei (strain Twist) (Whipple's bacillus): TWT_621, dITP/XTP pyrophosphatase (Q83FT2; by sequence model)
- Trypanosoma cruzi (strain CL Brener): Tc00.1047053504103.6, Inosine triphosphate pyrophosphatase 1 (Q4DBX5; physiological direction left-to-right; by sequence model); Tc00.1047053508307.184, Inosine triphosphate pyrophosphatase 2 (Q4DRX4; physiological direction left-to-right; by sequence model)
- Tuber melanosporum (strain Mel28) (Perigord black truffle): GSTUM_00005907001, Inosine triphosphate pyrophosphatase (D5GCI8; physiological direction left-to-right; by sequence model)
- Verminephrobacter eiseniae (strain EF01-2): Veis_4156, dITP/XTP pyrophosphatase (A1WQF4; by sequence model)
- Vibrio cholerae serotype O1 (strain ATCC 39315 / El Tor Inaba N16961): VC_0456, dITP/XTP pyrophosphatase (Q9KUQ9; by sequence model)
- Vibrio parahaemolyticus serotype O3:K6 (strain RIMD 2210633): VP2621, dITP/XTP pyrophosphatase (Q87LJ1; by sequence model)
- Vibrio vulnificus (strain CMCP6): VV1_1520, dITP/XTP pyrophosphatase (Q8DCB9; by sequence model)
- Vibrio vulnificus (strain YJ016): VV2879, dITP/XTP pyrophosphatase (Q7MHJ0; by sequence model)
- Vitis vinifera (Grape): VIT_05s0051g00580, Inosine triphosphate pyrophosphatase (F6HS55; physiological direction left-to-right; by sequence model)
- Wigglesworthia glossinidia brevipalpis: WIGBR0780, dITP/XTP pyrophosphatase (Q8D3C3; by sequence model)
- Wolinella succinogenes (strain ATCC 29543 / DSM 1740 / CCUG 13145 / JCM 31913 / LMG 7466 / NCTC 11488 / FDC 602W) (Vibrio succinogenes): WS1795, dITP/XTP pyrophosphatase (Q7MR19; by sequence model)
- Xanthomonas campestris pv. campestris (strain 8004): XC_0962, dITP/XTP pyrophosphatase (Q4UY37; by sequence model)
- Xanthomonas campestris pv. campestris (strain ATCC 33913 / DSM 3586 / NCPPB 528 / LMG 568 / P 25): XCC3253, dITP/XTP pyrophosphatase (Q8P5T3; by sequence model)
- Xanthomonas citri pv. citri (strain 306): XAC3399, dITP/XTP pyrophosphatase (Q8PH61; by sequence model)
- Xanthomonas oryzae pv. oryzae (strain KACC10331 / KXO85): XOO1141, dITP/XTP pyrophosphatase (Q5H3S6; by sequence model)
- Xenopus laevis (African clawed frog): itpa, Inosine triphosphate pyrophosphatase (Q2NLA8; physiological direction left-to-right; by sequence model)
- Xylella fastidiosa (strain 9a5c): XF_1506, dITP/XTP pyrophosphatase (Q9PD73; by sequence model)
- Xylella fastidiosa (strain Temecula1 / ATCC 700964): PD_0723, dITP/XTP pyrophosphatase (Q87DG2; by sequence model)
- Yarrowia lipolytica (strain CLIB 122 / E 150) (Yeast) (Candida lipolytica): HAM1, Inosine triphosphate pyrophosphatase (Q6CDL9; physiological direction left-to-right; by sequence model)
- Yersinia pestis: YPO0945, dITP/XTP pyrophosphatase (Q8ZHF4; by sequence model)
- Yersinia pseudotuberculosis serotype I (strain IP32953): YPTB3217, dITP/XTP pyrophosphatase (Q666N1; by sequence model)
- Zea mays (Maize): Inosine triphosphate pyrophosphatase (B6TNW8; physiological direction left-to-right; by sequence model)
- Zymomonas mobilis subsp. mobilis (strain ATCC 31821 / ZM4 / CP4): ZMO0013, dITP/XTP pyrophosphatase (Q5NRL7; by sequence model)

Literature: PMID:12297000, PMID:10404228, PMID:17976651, PMID:11452035
